Reaction class: C5a-C8y:O5a+*-*+C8y:C2b+C6a-C8x+C6a; C6a-C8y:O6a+*-*+C8y:C2b+O6a-C8x+O1a
KEGG reaction class RC02096 (atom-type changes at the reaction centre, the different atoms and the matched atoms)

## Substrate-product pairs
  5-Aminosalicylate / (2Z,4E)-4-Amino-6-oxohepta-2,4-dienedioate
  3-Hydroxy-2-naphthoate / 3-[6-(Carboxymethylene)cyclohexa-2,4-dien-1-ylidene]-2-oxopropanate
  5-Nitrosalicylate / 4-Nitro-6-oxohepta-2,4-dienedioate

## Reactions
  3-Hydroxy-2-naphthoate + Oxygen <=> 3-[6-(Carboxymethylene)cyclohexa-2,4-dien-1-ylidene]-2-oxopropanate (R07691)
  5-Nitrosalicylate + Oxygen <=> 4-Nitro-6-oxohepta-2,4-dienedioate (R10110)
  5-Aminosalicylate + Oxygen <=> (2Z,4E)-4-Amino-6-oxohepta-2,4-dienedioate (R12147)

## Pathways
  Polycyclic aromatic hydrocarbon degradation (rn00624)
  Microbial metabolism in diverse environments (rn01120)
